One subsystem of Published model T_Maritima, a genome-scale metabolic model of Thermotoga maritima MSB8: 2 reactions and 1 gene.
The model file names no subsystems; reactions are grouped by the subsystem or pathway that their identifiers have in BiGG, VMH, KEGG or MetaCyc, so a group may be only a fragment of its pathway.

- Phosphocreatine => Creatinine + H+ + Phosphate in the cytoplasm. Creatinine synthase, encoded by S_0001.
- S-Adenosylmethioninamine + Spermidine => 5-Methylthioadenosine + H+ + Spermine in the cytoplasm. spermine synthase (EC 2.5.1.16, 2.5.1.22), no gene assigned.

Subsystem: Urea cycle/amino group metabolism